Target: NOS1AP
Organism: Homo sapiens
Identifier: O75052
Protein name: Carboxyl-terminal PDZ ligand of neuronal nitric oxide synthase protein

Regulation collected from pathway and interaction resources:
AR (Androgen receptor) regulates transcription of NOS1AP [HTRIdb; PMID 20610535]
FOXP3 (Forkhead box protein P3) regulates transcription of NOS1AP [HTRIdb; PMID 20554955]
TP73 (Tumor protein p73) regulates transcription of NOS1AP [HTRIdb; PMID 21245298]
Binding partners, no direction known: FAM133A [HINT, IntAct; PMID 33961781, 25416956]; LRP1 [HPRD, Lit-BM-17; PMID 10827173]; LRP2 [HPRD, Lit-BM-17; PMID 10827173]; NKAP [HINT, IntAct; PMID 33961781, 25814554]; NOS1 [HINT, HPRD, KEGG, Lit-BM-17; PMID 33961781, 9459447]; RASD1 [HPRD, KEGG, Lit-BM-17; PMID 11086993]

Intercellular roles and location: intracellular